iCstrKCNa01FB23 (BioModels MODEL2304270005): rn00473
Organism: Corynebacterium striatum
2 reactions and 3 genes.

- L-Alanine ⇌ D-Alanine in the cytosol. Alanine racemase (EC 5.1.1.1), encoded by WP_086892045. Rhea 20249, 20250; KEGG R00401; MetaNetX MNXR626.
- 2 D-Alanine + ATP ⇌ ADP + D-Alanyl-D-alanine + H+ + Phosphate in the cytosol. D-alanine-D-alanine ligase (reversible) (EC 6.3.2.4), encoded by WP_086891064 or WP_086891480. Rhea 11224, 11225; KEGG R01150; MetaNetX MNXR614.